EC 1.4.3.13: protein-lysine 6-oxidase (BRENDA) (part 4 of 5)
Reaction: [protein]-L-lysine + O2 + H2O = [protein]-(S)-2-amino-6-oxohexanoate + NH3 + H2O2
Source tissue in Rattus norvegicus: aorta [Smith-Mungo 1998, Rodriguez 2008a, Onoda 2009, Kothapalli 2009]; lung [Smith-Mungo 1998]; skin [Smith-Mungo 1998]; smooth muscle (nucleus) [Smith-Mungo 1998]; connective tissue [Kagan 2003]; fibroblast (secretion of free soluble enzyme) [Kagan 2003]; vascular smooth muscle [Kagan 2003]; lung fibroblast (fetal) [Zhao 2006]; aortic smooth muscle cell [Hurtado 2008, Lucero 2008]; artery (highly expressed in vascular lesions) [Hurtado 2008]; smooth muscle [Hurtado 2008]; UMR-106 cell [Buchinger 2008]; endothelial cell [Alcudia 2008]; vascular smooth muscle cell [Alcudia 2008, Onoda 2009, Kothapalli 2009]; fibroblast [Gao 2007]; A7r5 cell [Lucero 2008]; aorta (different spatial and temporal expression of LOX and LOXL1 during growth and aging, expression analysis of LOXL1 and LOX in the aorta during the development, growth, and aging of LOU rats, overview) [Behmoaras 2008]; high aortic LOX expression early in the development, i.e. embryonic day 15, followed by a drastic reduction in adulthood, whereas LOXL1 is mainly detectable in the intima and media and is expressed throughout life in the LOU rat [Behmoaras 2008]; A7r5 cell (smooth muscle cells) [Saad 2010]; quantitative expression analysis of LOX isozymes in different subcellular compartments in PC-12 cells, overview [Saad 2010]; PC-12 cell (apparent lysyl oxidase isozymes contain a highly conserved LOX active site sequence in the nuclei of PC-12 cells) [Saad 2010]
Post-translational modification in Rattus norvegicus: glycoprotein (2 NRT-consensus sequences for N-glycosylation) [Kagan 2003]; proteolytic modification (proenzyme proLO contains a catalysis-suppressing domain, cleavage site is Gly162-Asp163, and an N-terminal signal peptide, cleavage site is Cys21-Ala22, cleavage of the proenzyme domain by metalloendoprotease procollagen C-proteinase) [Kagan 2003]; LOX suffers different posttranslational modifications including signal peptide cleavage, glycosylation, copper incorporation and formation of the lysyl-tyrosyl-quinone cofactor [Alcudia 2008]
Subunits in Rattus norvegicus: x * 32000, catalytically active enzyme after proteolytic cleavage [Smith-Mungo 1998]; x * 50000, proenzyme form, DNA sequence calculation, x * 32000, active enzyme, SDS-PAGE [Kagan 2003]; structural implications of primary sequence, profile of ionic residues, overview [Kagan 2003]
Molecular weight in Rattus norvegicus: 32000 Da (x * 32000, catalytically active enzyme after proteolytic cleavage) [Smith-Mungo 1998]; 32000 Da (x * 50000, proenzyme form, DNA sequence calculation, x * 32000, active enzyme, SDS-PAGE) [Kagan 2003]; 50000 Da (x * 50000, proenzyme form, DNA sequence calculation, x * 32000, active enzyme, SDS-PAGE) [Kagan 2003]; 35000 Da (LOX propeptide, SDS-PAGE) [Hurtado 2008]; 32000 Da (active enzyme, SDS-PAGE) [Alcudia 2008]
Stability in Rattus norvegicus: enzyme is resistant to high urea concentrations [Kagan 2003]
Cloning in Rattus norvegicus: expression in Escherichia coli [Lau 2006]; expressed in TREX 293 cells [Hurtado 2008]; expressed in RFL6 cells [Gao 2007]; expression analysis [Onoda 2009]; genes and isozymes LOXL1 and LOX, detailed expression analysis in aorta during growth and development, overview [Behmoaras 2008]
Purification in Rattus norvegicus: nickel affinity column chromatography and ultrafiltration [Hurtado 2008]
Application in Rattus norvegicus: medicine (increase in the expression of lysyl oxidase during wound healing in skin and in aorta, lung and skin of developing and aging rats. Implication of lysyl oxidase as a target gene for IRF-1 in tumor suppression. Lysly oxidase has unusual and important roles in cellular homeostasis) [Smith-Mungo 1998]; medicine (treatment of rat dermal wound with lysyl oxidase-producing gene activated matrix leads to significantly enhanced mechanical strength of the wound site) [Lau 2006]; medicine (chronic inhalation of cadmium induces emphysema. Long-term Cd exposure induces inhibition of Cu-dependent lysyl oxidase and its substrates, by upregulation of Cu scavenging thiols in pulmonary fibroblasts. Downregulation of lysyl oxidase results from limitated Cu bioavailability as a central event contributing to Cd-induced extracellular matrix damage. Restoration of LO levels in Cd-insulted lung cells or tissues by replenishing Cu may have a protective or therapeutic effect on Cd-induced emphysema) [Zhao 2006]; synthesis (required for the normal biosynthesis and maturation of collagen and elastin) [Hurtado 2008]
Names used in Rattus norvegicus: LO [Kagan 2003]; lysyl oxidase [Kagan 2003, Rodriguez 2008a, Buchinger 2008, Alcudia 2008, Gao 2007, Lucero 2008, Onoda 2009, Kothapalli 2009, Saad 2010]; LOX [Rodriguez 2008a, Buchinger 2008, Alcudia 2008, Onoda 2009, Kothapalli 2009, Behmoaras 2008, Saad 2010]; LOX-PP [Hurtado 2008]; lysyl oxidase propetide (has biological activity as a tumor suppressor, and it inhibits Erk1/2 Map kinase activation) [Hurtado 2008]; LOX (LOXactivity is essential to generate optimal chemotactic sensitivity of cells to chemoattractants by oxidizing specific cell surface proteins, such as platelet-derived growth factor-beta) [Lucero 2008]; LOXL1 [Behmoaras 2008]; lysyl oxidase-like [Behmoaras 2008]; lysyl oxidases [Behmoaras 2008]

Protein in Gallus gallus: embryo [Levene 1985, Stassen 1976, Harris 1974, Levene 1988]; studied in [Rayton 1979, Smith-Mungo 1998]
Reaction and mechanism in Gallus gallus: [protein]-L-lysine + O2 + H2O = [protein]-(S)-2-amino-6-oxohexanoate + NH3 + H2O2 (information about the activation mechanism of copper) [Rayton 1979]
Natural substrates and products in Gallus gallus: collagen + H2O + O2 -> allysyl-collagen + NH3 + H2O2 [Levene 1985]; elastin + H2O + O2 -> allysyl-elastin + NH3 + H2O2 [Levene 1985]
Substrates and products in Gallus gallus: peptidyl-L-hydroxylysyl-peptide + O2 + H2O -> peptidyl-L-2-amino-5-hydroxy-6-oxohexanoyl-peptide + NH3 + H2O2 [Levene 1985, Stassen 1976, Harris 1974]; peptidyl-L-lysyl-peptide + O2 + H2O -> peptidyl-L-allysyl-peptide + NH3 + H2O2 [Levene 1985, Rayton 1979, Smith-Mungo 1998]; peptidyl-L-lysyl-peptide + O2 + H2O -> peptidyl-L-allysyl-peptide + NH3 + H2O2 (part of elastin and collagen) [Stassen 1976, Harris 1974]; peptidyl-L-hydroxylysyl-peptide + O2 + H2O -> peptidyl-L-2-amino-5-hydroxy-6-oxohexanoyl-peptide + NH3 + H2O2 (part of tropocollagen and tropoelastin) [Levene 1988]; peptidyl-L-lysyl-peptide + O2 + H2O -> peptidyl-L-allysyl-peptide + NH3 + H2O2 (part of tropocollagen and tropoelastin) [Levene 1988]
Metals and ions in Gallus gallus: Cu2+ [Levene 1985, Levene 1988, Smith-Mungo 1998]; Cu2+ (copper metalloenzyme, activation and induction of enzyme synthesis, copper-induced activation maximal at 0.005 mg of copper/ml) [Rayton 1979]; Cu2+ (copper metalloenzyme contains 0.14% copper, important for enzymatic function) [Harris 1974]
Activators (+) in Gallus gallus: pyridoxal (derivative) [Levene 1985, Levene 1988]; actinomycin D [Rayton 1979]; pyridoxal (pyridoxal phosphate or closely related compound) [Harris 1974]; pyridoxal (needed for biosynthesis of the enzyme) [Levene 1988]
Inhibitors (-) in Gallus gallus: beta-aminopropionitrile (lathyrogen, organic nitrile group, blocks active site irreversibly and binds covalently) [Levene 1985]; Isonicotinic acid hydrazide (lathyrogen, hydrazide group) [Levene 1985]; Semicarbazide (lathyrogen, ureide group) [Levene 1985]; beta-aminopropionitrile (irreversible) [Rayton 1979]; cycloheximide (inhibits incorporation of lysine and Cu2+ into enzyme, blocks activating process) [Rayton 1979]; 2-mercaptoethanol (weakly inhibitory) [Harris 1974]; beta-aminopropionitrile (total inhibition at 1 mM) [Harris 1974]; diethyldithiocarbamate [Harris 1974]; dithiothreitol [Harris 1974]; hydroxylamine [Harris 1974]; phenylhydrazine [Harris 1974]; Semicarbazide [Harris 1974]; Zn2+ (slightly inhibitory) [Harris 1974]; 4-deoxypyridoxine (pyridoxal analogue, 50% inhibition at 3 mM) [Levene 1988]; beta-aminopropionitrile [Levene 1988, Smith-Mungo 1998]; Isonicotinic acid hydrazide (reversible, 61.8% of full activity restored by pyridoxal or 30.1% by pyrroloquinoline-quinone) [Levene 1988]; Semicarbazide (reversible, 21.2% of full activity restored by pyridoxal or 10% by pyrroloquinoline-quinone) [Levene 1988]; cycloheximide [Smith-Mungo 1998]
Specific activity in Gallus gallus: 0.0214 cpm of titrated water formed per h per g wet weight of tissue [Rayton 1979]; 4.533 cpm/mg protein for elastin and 1.633 cpm/mg for collagen as substrate [Stassen 1976]; 46390 cpm/mg [Harris 1974]
Source tissue in Gallus gallus: aorta [Levene 1985, Rayton 1979, Harris 1974, Smith-Mungo 1998]; bone (leg) [Levene 1985, Levene 1988]; cartilage [Levene 1985, Stassen 1976, Levene 1988]
Subunits in Gallus gallus: x * 60000, SDS-PAGE [Rayton 1979]; x * 28000, SDS-PAGE [Stassen 1976]; different molecular forms of enzyme exist [Stassen 1976]; x * 59000, x * 61000, SDS-PAGE, may be isoenzymes or heterologous subunits [Harris 1974]
Molecular weight in Gallus gallus: 60000 Da (x * 60000, SDS-PAGE) [Rayton 1979]; 28000 Da (x * 28000, SDS-PAGE) [Stassen 1976]; 59000 Da (x * 59000, x * 61000, SDS-PAGE, may be isoenzymes or heterologous subunits) [Harris 1974]; 61000 Da (x * 59000, x * 61000, SDS-PAGE, may be isoenzymes or heterologous subunits) [Harris 1974]
pH optimum in Gallus gallus: 7.7 (assay at) [Harris 1974]
Temperature optimum in Gallus gallus: 37 °C (assay at) [Rayton 1979, Stassen 1976, Harris 1974]
Stability in Gallus gallus: remarkably stable in concentrated solutions of urea [Stassen 1976]
Storage in Gallus gallus: -15°C, powdered tissue, full enzyme activity for at least 4 months [Harris 1974]
Purification in Gallus gallus: affinity, gel-filtration, ion-exchange [Rayton 1979]; affinity, ion-exchange [Stassen 1976, Harris 1974]
Names used in Gallus gallus: lysyl oxidase (amine oxidase, oxidative deamination) [Rayton 1979, Stassen 1976, Harris 1974, Levene 1988, Smith-Mungo 1998]

Protein in Bos taurus: studied in [Smith-Mungo 1998, Kuroyanagi 2002, Rodriguez 2008a, Kothapalli 2009]; 4 isozymes [Kagan 2003]
Reaction and mechanism in Bos taurus: [protein]-L-lysine + O2 + H2O = [protein]-(S)-2-amino-6-oxohexanoate + NH3 + H2O2 (ping-pong mechanism of 2 half-reactions completing the catalytic cycle, overview) [Kagan 2003]
Natural substrates and products in Bos taurus: peptidyl-L-lysyl-peptide + O2 + H2O -> peptidyl-allysyl-peptide + NH3 + H2O2 (deamination of lysyl and hydroxylysyl residues is part of the pyridinoline biosynthetic pathway, pyridinoline is involved in formation of intracellular and extracellular collagen cross-links responsible for aging of connective tissue) [Kuroyanagi 2002]; enzyme modifies cellular activity and can function as a messenger shuttling information between the intra- and extracellular compartments [Kagan 2003]; peptidyl-L-lysyl-peptide + O2 + H2O -> peptidyl-allysyl-peptide + NH3 + H2O2 (enzyme plays a critical role in the formation and repair of extracellular matrix, formation of cross-links in fibrillar collagen and elastin, only in fibrillar aggregates) [Kagan 2003]; the enzyme does not affect smooth muscle cell proliferation nor elastin precursor, tropoelastin, synthesis, nor total elastin synthesis in a per-cell-basis [Kothapalli 2009]
Substrates and products in Bos taurus: peptidyl-L-lysyl-peptide + O2 + H2O -> peptidyl-allysyl-peptide + NH3 + H2O2 [Kuroyanagi 2002, Rodriguez 2008a]; polylysine + O2 + H2O -> allysine + H2O2 + NH3 [Kuroyanagi 2002]; histone H1 + O2 + H2O -> ? (L-lysine residues in histone H1) [Kagan 2003]; enzyme contains a cytokine receptor domain, substrate specificity, preference for the L-lysine residues in the sequence N-acetyl-(Gly)4-Glu-Lys-(Gly)5-amide, enzyme is tightly associated to the substrates in connective tissue [Kagan 2003]; n-alkylamine + O2 + H2O -> aldehyde + NH3 + H2O2 (synthetic substrates) [Kagan 2003]; peptidyl-L-lysyl-peptide + O2 + H2O -> peptidyl-allysyl-peptide + NH3 + H2O2 (in a variety of basic globular proteins; product: i.e. peptidyl-L-alpha-aminoadipic-delta-semialdehyde) [Kagan 2003]
Cofactors in Bos taurus: lysyl-tyrosyl quinone (essential LTQ cofactor, a unique carbonyl cofactor forming an intramolecular covalent bond, autcatalytic hydroxylation and oxidation of a Tyr residue, structure overview) [Kagan 2003]
Metals and ions in Bos taurus: Cu2+ (enzyme has a copper-binding domain, copper-cofactor is required, tightly bound at the active site, may play a conformational role in the initial half-reaction) [Kagan 2003]; Cu2+ (dependent on) [Kothapalli 2009]
Inhibitors (-) in Bos taurus: 3,4-dihydroxybenzoate [Kuroyanagi 2002]; ascorbic acid (inhibits the purified enzyme in vitro, and the formation of cross-linked collagen) [Kuroyanagi 2002]; erythorbic acid (stereoisomer of ascorbic acid) [Kuroyanagi 2002]; glutathione (slight inhibition) [Kuroyanagi 2002]; no inhibition by dehydroascorbic acid [Kuroyanagi 2002]; TNFalpha (TNFalpha decreases LOX mRNA levels in endothelial cells in a dose- and time-dependent manner (2fold at 1 ng/ml and maximum at 2.5 ng/ml) and endothelial LOX enzymatic activity) [Rodriguez 2008a]
KM in Bos taurus: kinetic mechanism [Kagan 2003]
Specific activity in Bos taurus: 1.2 µmol/min/mg (purified enzyme, substrate polylysine) [Kuroyanagi 2002]
Function in Bos taurus: metabolism (the enzyme is linked to crosslinking of elastin and collagen, it enhances tropoelastin crosslinking into matrix structures and elastin matrix yield, overview) [Kothapalli 2009]
Localisation in Bos taurus: extracellular (inactive proenzyme proLO is secreted) [Kagan 2003]; Golgi apparatus (passage of unprocessed proenzyme) [Kagan 2003]
Source tissue in Bos taurus: aorta [Smith-Mungo 1998, Kuroyanagi 2002, Kagan 2003, Kothapalli 2009]; connective tissue [Kagan 2003]; fibroblast (secretion of free soluble enzyme) [Kagan 2003]; aortic endothelial cell [Rodriguez 2008a]; BAEC cell [Rodriguez 2008a]; vascular smooth muscle cell [Kothapalli 2009]
Post-translational modification in Bos taurus: glycoprotein (2 NRT-consensus sequences for N-glycosylation) [Kagan 2003]; proteolytic modification (proenzyme proLO contains a catalysis-suppressing domain and an N-terminal signal peptide) [Kagan 2003]
Subunits in Bos taurus: x * 46000, predicted, x * 32000, SDS-PAGE [Smith-Mungo 1998]; x * 34000, SDS-PAGE [Kuroyanagi 2002]; x * 32000, active enzyme, SDS-PAGE [Kagan 2003]; structural implications of primary sequence, overview [Kagan 2003]
Molecular weight in Bos taurus: 32000 Da (x * 46000, predicted, x * 32000, SDS-PAGE) [Smith-Mungo 1998]; 46000 Da (x * 46000, predicted, x * 32000, SDS-PAGE) [Smith-Mungo 1998]; 34000 Da (x * 34000, SDS-PAGE) [Kuroyanagi 2002]; 32000 Da (x * 32000, active enzyme, SDS-PAGE) [Kagan 2003]
pH optimum in Bos taurus: 7.8 (assay at) [Kuroyanagi 2002]
Temperature optimum in Bos taurus: 37 °C (assay at) [Kuroyanagi 2002]
Stability in Bos taurus: enzyme is resistant to high urea concentrations [Kagan 2003]
Purification in Bos taurus: 46.9fold from aorta by DEAE-cellulose ion exchange chromatography and gel filtration [Kuroyanagi 2002]; from aorta, to homogeneity, solubilization from connective tissue by 4-6 M urea [Kagan 2003]; highly purified enzyme peptides [Kothapalli 2009]
Names used in Bos taurus: LOX [Rodriguez 2008a, Kothapalli 2009]; lysyl oxidase [Rodriguez 2008a, Kothapalli 2009]

Protein in Danio rerio: studied in [Anderson 2007, Reynaud 2008, van Boxtel 2010]; loxl2b (A1L1V4), A6MH29, loxl3a (A6MH32), loxl3b (A6MH33), loxl5a (A6MH34), loxl5b (A6MH35), loxl2a (F1QQC3), loxa (Q6NYT8) (loxl3b (A6MH33): fragment) [Gansner 2007]
Natural substrates and products in Danio rerio: critical role for lysyl oxidase in zebrafish notochord morphogenesis [Anderson 2007]
Substrates and products in Danio rerio: cadaverine + O2 + H2O -> ? [Anderson 2007]; collagen 2a1 + O2 + H2O -> ? [Gansner 2007]; peptidyl-L-lysyl-peptide + O2 + H2O -> peptidyl-allysyl-peptide + NH3 + H2O2 [Gansner 2007]
Metals and ions in Danio rerio: Cu2+ (dependent) [Gansner 2007]; Cu2+ (copper-dependent enzyme) [Reynaud 2008]; Cu2+ (dependent on) [van Boxtel 2010]
Inhibitors (-) in Danio rerio: (1Z)-butanal thiosemicarbazone [Anderson 2007]; 2-mercaptopyridine-N-oxide (fully effective at 200 nM) [Anderson 2007]; beta-aminopropionitrile (80% inhibition at 0.5 mM) [Anderson 2007]; cyclohexanone thiosemicarbazone [Anderson 2007]; cyclopentanone thiosemicarbazone [Anderson 2007]; N-[2-([2-[(1-oxidopyridin-2-yl)sulfanyl]ethyl]amino)ethyl]-5-[(3aS,4S,6aR)-2-oxohexahydro-1H-thieno[3,4-d]imidazol-4-yl]pentanamide (fully effective at 0.02 mM) [Anderson 2007]; tert-butyl [2-[(1-oxidopyridin-2-yl)sulfanyl]ethyl]carbamate (fully effective at 0.002 mM) [Anderson 2007]; beta-aminopropionitrile [Gansner 2007, van Boxtel 2010]; Disulfiram (a dithiocarbamate and Cu2+-chelator, inhibits the enzyme and causes teratogenic effects, malformations, distorted notochord development, and shortened anterior to posterior axis in zebrafish, overview) [van Boxtel 2010]; thiram (a dithiocarbamate and Cu2+-chelator, inhibits the enzyme and causes teratogenic effects, malformations, distorted notochord development, and shortened anterior to posterior axis in zebrafish, overview) [van Boxtel 2010]
Function in Danio rerio: partial knockdown of three LOX genes, lox,loxl1 and loxl5b, sensitizes the developing embryo to dithiocarbamate exposure [van Boxtel 2010]
Source tissue in Danio rerio: embryo [Anderson 2007, Gansner 2007, Reynaud 2008, van Boxtel 2010]; notochord [Gansner 2007]; cartilage [Reynaud 2008]; not expressed in the embryonic notochord [Reynaud 2008]; muscle [Reynaud 2008]
Molecular weight in Danio rerio: 32000 Da (mature enzyme, SDS-PAGE) [Reynaud 2008]; 50000 Da (immature enzyme, SDS-PAGE) [Reynaud 2008]
pH optimum in Danio rerio: 8.2 (assay at) [van Boxtel 2010]
Names used in Danio rerio: LOX [Anderson 2007, Gansner 2007, Reynaud 2008, van Boxtel 2010]; lysyl oxidase [Anderson 2007, Gansner 2007, Reynaud 2008, van Boxtel 2010]; LOXL [Gansner 2007]; LOXL1 [Gansner 2007]; LOXL2a [Gansner 2007]; LOXL3a [Gansner 2007]; LOXL3b [Gansner 2007]; LOXL5a [Gansner 2007]; LOXL5b [Gansner 2007]; lysyl oxidase-like 1 (isoenzyme) [Gansner 2007]; lysyl oxidase-like 2a (isoenzyme) [Gansner 2007]; lysyl oxidase-like 2b (isoenzyme) [Gansner 2007]; lysyl oxidase-like 3a (isoenzyme) [Gansner 2007]; lysyl oxidase-like 3b (isoenzyme) [Gansner 2007]; lysyl oxidase-like 5a (isoenzyme) [Gansner 2007]; lysyl oxidase-like 5b (isoenzyme) [Gansner 2007]

Protein in Drosophila melanogaster: Loxl2 (Q9N9Y8), Loxl1 (Q9V9X5) (Loxl2 (Q9N9Y8): LOXL-2; lysyl oxidase and 2 LOX-like proteins LOXL and LOXL2; Loxl1 (Q9V9X5): LOXL-1; lysyl oxidase and 2 LOX-like proteins LOXL and LOXL2) [Molnar 2003]; Loxl1 (Q9V9X5) [Bollinger 2005]
Natural substrates and products in Drosophila melanogaster: LOX induced chromatin changes, mechanism via histone deamination [Molnar 2003]; peptidyl-L-lysyl-peptide + O2 + H2O -> peptidyl-allysyl-peptide + NH3 + H2O2 [Molnar 2003]
Substrates and products in Drosophila melanogaster: agmatine + O2 + H2O -> ? [Bollinger 2005]; cadaverine + O2 + H2O -> ? [Bollinger 2005]; histamine + O2 + H2O -> ? [Bollinger 2005]; lysine + O2 + H2O -> ? [Bollinger 2005]; putrescine + O2 + H2O -> ? [Bollinger 2005]; spermidine + O2 + H2O -> ? [Bollinger 2005]; spermine + O2 + H2O -> ? [Bollinger 2005]; tropoelastin + O2 + H2O -> ? [Bollinger 2005]
Cofactors in Drosophila melanogaster: lysyl tyrosylquinone [Bollinger 2005]
Metals and ions in Drosophila melanogaster: Cu2+ (copper-cofactor, lysyl oxidase and LOX-like proteins LOXL-1 and LOXL-2, conserved binding domain) [Molnar 2003]; Cu2+ (0.6 g atom of copper per monomer of rDMLOXL, tetragonal Cu(II) site with nitrogen and oxygen ligands) [Bollinger 2005]
Inhibitors (-) in Drosophila melanogaster: beta-aminopropionitrile (inhibition of LOXL-1) [Molnar 2003]; 3-aminopropanenitrile [Bollinger 2005]
Source tissue in Drosophila melanogaster: embryo (LOXL-1) [Molnar 2003]; embryo (LOXL-1, no expression of LOXL-2) [Molnar 2003]; larva (LOXL-1) [Molnar 2003]; larva (LOXL-1, no expression of LOXL-2) [Molnar 2003]; adult fly: LOXL and LOXL-2, the latter occurs exclusively in adult flies, developmental expression analysis of LOX-like proteins LOXL and LOXL2 in embryos, larvae, pupae, and adult flies, no expression of LOXL-2 in larvae, pupae, and embryos, overview [Molnar 2003]; adult fly: LOXL and LOXL-2, the latter occurs exclusively in adult flies, developmental expression analysis of LOX-like proteins LOXL and LOXL2 in embryos, larvae, pupae, and adult flies, overview [Molnar 2003]; pupa (LOXL-1) [Molnar 2003]; pupa (LOXL-1, no expression of LOXL-2) [Molnar 2003]
Subunits in Drosophila melanogaster: domain structure of LOX-like protein [Molnar 2003]; domain structure of LOX-like protein, LOXL-1 and LOXL-2 contain SRCR domains [Molnar 2003]
Names used in Drosophila melanogaster: LOX [Molnar 2003]; LOX-like protein [Molnar 2003]; LOXL [Molnar 2003]; lysyl oxidase [Molnar 2003]; rDmLOXL-1 [Bollinger 2005]

Protein in Sus scrofa: LOX (P45845) [Bertini 2005]; studied in [Rodriguez 2008a, Alcudia 2008]
Substrates and products in Sus scrofa: peptidyl-L-lysyl-peptide + O2 + H2O -> peptidyl-allysyl-peptide + NH3 + H2O2 [Rodriguez 2008a, Alcudia 2008]
Cofactors in Sus scrofa: lysyl-tyrosyl-quinone [Alcudia 2008]
Metals and ions in Sus scrofa: Cu2+ (required for activity) [Alcudia 2008]
Inhibitors (-) in Sus scrofa: 1-(3,5-diethoxypyridin-4-yl)methanamine dihydrochloride [Bertini 2005]; 1-[3-(benzyloxy)-5-ethoxypyridin-4-yl]methanamine dihydrochloride [Bertini 2005]; 3,3'-[[4-(aminomethyl)pyridine-3,5-diyl]bis(oxy)]dipropan-1-ol dihydrochloride [Bertini 2005]; 4,4'-[[4-(aminomethyl)pyridine-3,5-diyl]bis(oxy)]dibutan-1-ol dihydrochloride [Bertini 2005]; alkylamino derivatives of 4-aminomethylpyridine, substrate-like, reversible inhibitors [Bertini 2005]; TNFalpha (TNFalpha decreases LOX mRNA levels in endothelial cells in a dose- and time-dependent manner (2fold at 1 ng/ml and maximum at 2.5 ng/ml) and endothelial LOX enzymatic activity) [Rodriguez 2008a]; beta-aminopropionitrile [Alcudia 2008]; homocysteine (down-regulates LOX mRNA and transcriptional activity) [Alcudia 2008]; homocysteine thiolactone [Alcudia 2008]; low-density lipoprotein [Alcudia 2008]; hypercholesterolemia down-regulates LOX expression and activity [Alcudia 2008]; tumor necrosis factor-alpha (inhibits LOX mRNA transcription and LOX activity) [Alcudia 2008]
IC50 in Sus scrofa: above 1.0 mM for 1-(3,5-diethoxypyridin-4-yl)methanamine dihydrochloride and 1-[3-(benzyloxy)-5-ethoxypyridin-4-yl]methanamine dihydrochloride [Bertini 2005]; 0.1 mM for 3,3'-[[4-(aminomethyl)pyridine-3,5-diyl]bis(oxy)]dipropan-1-ol dihydrochloride [Bertini 2005]; 0.1 mM for 4,4'-[[4-(aminomethyl)pyridine-3,5-diyl]bis(oxy)]dibutan-1-ol dihydrochloride [Bertini 2005]
Localisation in Sus scrofa: cytosol [Alcudia 2008]
Source tissue in Sus scrofa: aorta [Bertini 2005]; aortic endothelial cell [Rodriguez 2008a]; porcine aortic endothelial cell [Rodriguez 2008a]; endothelial cell [Alcudia 2008]; vascular smooth muscle cell [Alcudia 2008]
Post-translational modification in Sus scrofa: LOX suffers different posttranslational modifications including signal peptide cleavage, glycosylation, copper incorporation and formation of the lysyl-tyrosyl-quinone cofactor [Alcudia 2008]
Molecular weight in Sus scrofa: 32000 Da (active enzyme, SDS-PAGE) [Alcudia 2008]
Names used in Sus scrofa: lysyl oxidase [Bertini 2005, Rodriguez 2008a, Alcudia 2008]; LOX [Rodriguez 2008a, Alcudia 2008]

Protein in Mammalia: expression is sensitively modulated by specific cytokines, growth factors and related intercellular molecular messengers [Smith-Mungo 1998]
Reaction and mechanism in Mammalia: [protein]-L-lysine + O2 + H2O = [protein]-(S)-2-amino-6-oxohexanoate + NH3 + H2O2 (preprotein, lysyl oxidase gene family, amine oxidation through ping pong bi ter kinetic mechanism) [Smith-Mungo 1998]
Substrates and products in Mammalia: peptidyl-L-lysyl-peptide + O2 + H2O -> peptidyl-L-allysyl-peptide + NH3 + H2O2 (crosslinkage in fibrillar collagen and elastin) [Smith-Mungo 1998]
Cofactors in Mammalia: lysyltyrosyl quinone (prosthetic group) [Smith-Mungo 1998]
Metals and ions in Mammalia: Cu2+ (tightly bound in a tetragonally distorted, octahedrally coordinated ligand field, one per mol) [Smith-Mungo 1998]
Inhibitors (-) in Mammalia: basic fibroblast growth factor (reduces enzyme expression in osteogenic cells) [Smith-Mungo 1998]; cycloheximide (prevents stimulation by transforming growth factor-beta1) [Smith-Mungo 1998]
Source tissue in Mammalia: basal cell [Smith-Mungo 1998]; biliary epithelium [Smith-Mungo 1998]; chondrocyte [Smith-Mungo 1998]; endothelium [Smith-Mungo 1998]; fibroblast [Smith-Mungo 1998]; glomerular epithelium [Smith-Mungo 1998]; smooth muscle [Smith-Mungo 1998]
Post-translational modification in Mammalia: glycoprotein (N-glycosylated as 50 kDa preproprotein) [Smith-Mungo 1998]; proteolytic modification (proteolytically cleaved to the 32 kDa catalytically active enzyme) [Smith-Mungo 1998]
Subunits in Mammalia: x * 32000, catalytically active enzyme after proteolytic cleavage [Smith-Mungo 1998]; x * 50000, preproprotein [Smith-Mungo 1998]
Molecular weight in Mammalia: 32000 Da (x * 32000, catalytically active enzyme after proteolytic cleavage) [Smith-Mungo 1998]; 50000 Da (x * 50000, preproprotein) [Smith-Mungo 1998]
Cloning in Mammalia: expressed in Escherichia coli [Smith-Mungo 1998]
Application in Mammalia: medicine (cutis laxa, indicated by hyperextensible skin with marked deficiency of skin elastic fibers, is caused by deficiency of lysyl oxidase expression. Fibrosis is a symptom of scleroderma, where lysyl oxidase is markedly elevated in affected tissues. Menkes syndrome may involve abnormalities in the expression of several genes coding for connective tissue proteins) [Smith-Mungo 1998]
Names used in Mammalia: lysyl oxidase [Smith-Mungo 1998]

References:
[Levene 1985] Levene, C.I.; Carrington, M.J. The inhibition of protein-lysine 6-oxidase by various lathyrogens. Evidence for two different mechanisms (1985), Biochem. J., 232, 293-296.
[Rayton 1979] Rayton, J.K.; Harris, E.D. Induction of lysyl oxidase with copper. Properties of an in vitro system (1979), J. Biol. Chem., 254, 621-626.
[Stassen 1976] Stassen, F.L.H. Properties of highly purified lysyl oxidase from embryonic chick cartilage (1976), Biochim. Biophys. Acta, 438, 49-60.
[Harris 1974] Harris, E.D.; Gonnerman, W.A.; Savage, J.E.; O'Dell, B.L. Connective tissue amine oxidase. II. Purification and partial characterization of lysyl oxidase from chick aorta (1974), Biochim. Biophys. Acta, 341, 332-344.
[Levene 1988] Levene, C.I.; O'Shea, M.P.; Carrington, M.J. Protein lysine 6-oxidase (lysyl oxidase) cofactor: methoxatin (PQQ) or pyridoxal? (1988), Int. J. Biochem., 20, 1451-1456.
[Smith-Mungo 1998] Smith-Mungo, L.I.; Kagan, H.M. Lysyl oxidase: properties, regulation and multiple functions in biology (1998), Matrix Biol., 16, 387-398.
[Kuroyanagi 2002] Kuroyanagi, M.; Shimamura, E.; Kim, M.; Arakawa, N.; Fujiwara, Y.; Otsuka, M. Effects of L-ascorbic acid on lysyl oxidase in the formation of collagen cross-links (2002), Biosci. Biotechnol. Biochem., 66, 2077-2082.
[Molnar 2003] Molnar, J.; Fong, K.S.K.; He, Q.P.; Hayashi, K.; Kim, Y.; Fong, S.F.T.; Fogelgren, B.; Molnarne Szauter, K.; Mink, M.; Csiszar, K. Structural and functional diversity of lysyl oxidase and the LOX-like proteins (2003), Biochim. Biophys. Acta, 1647, 220-224.
[Kagan 2003] Kagan, H.M.; Li, W. Lysyl oxidase: properties, specificity, and biological roles inside and outside of the cell (2003), J. Cell. Biochem., 88, 660-672.
[Lau 2006] Lau, Y.K.; Gobin, A.M.; West, J.L. Overexpression of lysyl oxidase to increase matrix crosslinking and improve tissue strength in dermal wound healing (2006), Ann. Biomed. Eng., 34, 1239-1246.
[Bollinger 2005] Bollinger, J.A.; Brown, D.E.; Dooley, D.M. The Formation of lysine tyrosylquinone (LTQ) is a self-processing reaction. Expression and characterization of a Drosophila lysyl oxidase (2005), Biochemistry, 44, 11708-11714.
[Bertini 2005] Bertini, V.; Buffoni, F.; Ignesti, G.; Picci, N.; Trombino, S.; Iemma, F.; Alfei, S.; Pocci, M.; Lucchesini, F.; De Munno, A. Alkylamino derivatives of 4-aminomethylpyridine as inhibitors of copper-containing amine oxidases (2005), J. Med. Chem., 48, 664-670.
[Anderson 2007] Anderson, C.; Bartlett, S.J.; Gansner, J.M.; Wilson, D.; He, L.; Gitlin, J.D.; Kelsh, R.N.; Dowden, J. Chemical genetics suggests a critical role for lysyl oxidase in zebrafish notochord morphogenesis (2007), Mol. BioSyst., 3, 51-59.
[Zhao 2006] Zhao, Y.; Gao, S.; Chou, I.N.; Toselli, P.; Stone, P.; Li, W. Inhibition of the expression of lysyl oxidase and its substrates in cadmium-resistant rat fetal lung fibroblasts (2006), Toxicol. Sci., 90, 478-489.
[Rodriguez 2008a] Rodriguez, C.; Alcudia, J.F.; Martinez-Gonzalez, J.; Raposo, B.; Navarro, M.A.; Badimon, L. Lysyl oxidase (LOX) down-regulation by TNFalpha: a new mechanism underlying TNFalpha-induced endothelial dysfunction (2008), Atherosclerosis, 196, 558-564.
[Hurtado 2008] Hurtado, P.A.; Vora, S.; Sume, S.S.; Yang, D.; St Hilaire, C.; Guo, Y.; Palamakumbura, A.H.; Schreiber, B.M.; Ravid, K.; Trackman, P.C. Lysyl oxidase propeptide inhibits smooth muscle cell signaling and proliferation (2008), Biochem. Biophys. Res. Commun., 366, 156-161.
[Buchinger 2008] Buchinger, B.; Spitzer, S.; Karlic, H.; Klaushofer, K.; Varga, F. Lysyl oxidase (LOX) mRNA expression and genes of the differentiated osteoblastic phenotype are upregulated in human osteosarcoma cells by suramin (2008), Cancer Lett., 265, 45-54.
[Gansner 2007] Gansner, J.M.; Mendelsohn, B.A.; Hultman, K.A.; Johnson, S.L.; Gitlin, J.D. Essential role of lysyl oxidases in notochord development (2007), Dev. Biol., 307, 202-213.
[Alcudia 2008] Alcudia, J.F.; Martinez-Gonzalez, J.; Guadall, A.; Gonzalez-Diez, M.; Badimon, L.; Rodriguez, C. Lysyl oxidase and endothelial dysfunction: mechanisms of lysyl oxidase down-regulation by pro-inflammatory cytokines (2008), Front. Biosci., 13, 2721-2727.
[Gao 2007] Gao, S.; Zhao, Y.; Kong, L.; Toselli, P.; Chou, I.N.; Stone, P.; Li, W. Cloning and characterization of the rat lysyl oxidase gene promoter: identification of core promoter elements and functional nuclear factor I-binding sites (2007), J. Biol. Chem., 282, 25322-25337.
[Lucero 2008] Lucero, H.A.; Ravid, K.; Grimsby, J.L.; Rich, C.B.; Dicamillo, S.J.; Maeki, J.M.; Myllyharju, J.; Kagan, H.M. Lysyl oxidase oxidizes cell membrane proteins and enhances the chemotactic response of vascular smooth muscle cells (2008), J. Biol. Chem., 283, 24103-24117.
[Reynaud 2008] Reynaud, C.; Baas, D.; Gleyzal, C.; Le Guellec, D.; Sommer, P. Morpholino knockdown of lysyl oxidase impairs zebrafish development, and reflects some aspects of copper metabolism disorders (2008), Matrix Biol., 27, 547-560.
[Onoda 2009] Onoda, M.; Yoshimura, K.; Aoki, H.; Ikeda, Y.; Morikage, N.; Furutani, A.; Matsuzaki, M.; Hamano, K. Lysyl oxidase resolves inflammation by reducing monocyte chemoattractant protein-1 in abdominal aortic aneurysm (2009), Atherosclerosis, 208, 366-369.
[Kothapalli 2009] Kothapalli, C.R.; Ramamurthi, A. Lysyl oxidase enhances elastin synthesis and matrix formation by vascular smooth muscle cells (2009), J. Tissue Eng. Regen. Med., 3, 655-661.
[Behmoaras 2008] Behmoaras, J.; Slove, S.; Seve, S.; Vranckx, R.; Sommer, P.; Jacob, M.P. Differential expression of lysyl oxidases LOXL1 and LOX during growth and aging suggests specific roles in elastin and collagen fiber remodeling in rat aorta (2008), Rejuvenation Res., 11, 883-889.
[Saad 2010] Saad, F.A.; Torres, M.; Wang, H.; Graham, L. Intracellular lysyl oxidase: effect of a specific inhibitor on nuclear mass in proliferating cells (2010), Biochem. Biophys. Res. Commun., 396, 944-949.
[van Boxtel 2010] van Boxtel, A.L.; Kamstra, J.H.; Fluitsma, D.M.; Legler, J. Dithiocarbamates are teratogenic to developing zebrafish through inhibition of lysyl oxidase activity (2010), Toxicol. Appl. Pharmacol., 244, 156-161.